Dnaaf11 (MGI:MGI:1859553)
Organism: Mus musculus
Type: Gene Ontology causal activity model

Annotated activities:
- Dnaaf11 acts causally upstream of or within regulation of protein binding [direct assay: PMID 29916806]
- Dnaaf11 has protein binding; input Zmynd10 [physical interaction: PMID 29916806]